MNXR193183: tritrans,polycis-undecaprenyl-diphosphate synthase [geranylgeranyl-diphosphate specific]

Reaction: tri-trans,penta-cis-nonaprenyl diphosphate + 5 diphosphate = (2E,6E,10E)-geranylgeranyl diphosphate + 5 isopentenyl diphosphate
Mass and charge balanced.
Compounds:
- tri-trans,penta-cis-nonaprenyl diphosphate (MNXM1132357; metacycM:CPD-23402), C45H73O7P2, charge -3, SMILES CC(C)=CCC/C(C)=C/CC/C(C)=C\CC/C(C)=C\CC/C(C)=C/CC/C(C)=C/CC/C(C)=C/CC/C(C)=C/CC/C(C)=C/COP(=O)([O-])OP(=O)([O-])[O-]
- diphosphate (MNXM11; chebi:33019), HO7P2, charge -3, SMILES [H]OP(=O)([O-])OP(=O)([O-])[O-]
- (2E,6E,10E)-geranylgeranyl diphosphate (MNXM728266; chebi:58756), C20H33O7P2, charge -3, SMILES CC(C)=CCC/C(C)=C/CC/C(C)=C/CC/C(C)=C/COP(=O)([O-])OP(=O)([O-])[O-]
- isopentenyl diphosphate (MNXM83; chebi:128769), C5H9O7P2, charge -3, SMILES C=C(C)CCOP(=O)([O-])OP(=O)([O-])[O-]
EC numbers: 2.5.1.89 (tritrans,polycis-undecaprenyl-diphosphate synthase [geranylgeranyl-diphosphate specific])

The same reaction in each source database:
- MetaCyc RXN-21511: geranylgeranyl diphosphate + 5 3-methylbut-3-en-1-yl diphosphate => tri-trans,penta-cis-nonaprenyl diphosphate + 5 diphosphate
